4-ethylphenol
Rattus norvegicus, Comparative Toxicogenomics Database, MeSH C042291

4-ethylphenol results in increased phosphorylation of protein:
- Mapk1, Mapk3 (PMID 22230296)

4-ethylphenol results in increased secretion of protein:
- Prl (PMID 19479013)

Interactions in context:
- 4,4,',4'',4'''-(carbonylbis(imino-5,1,3-benzenetriylbis(carbonylimino)))tetrakis(benzene-1,3-disulfonate) inhibits the reaction [4-ethylphenol results in increased phosphorylation of MAPK1 protein] (PMID 22230296)
- 4-ethylphenol analog affects the reaction [Estradiol affects the phosphorylation of MAPK1 protein] (PMID 20870566)
- 4-ethylphenol analog affects the reaction [Estriol affects the phosphorylation of MAPK1 protein] (PMID 20870566)
- 4-ethylphenol analog affects the reaction [Estrone affects the phosphorylation of MAPK1 protein] (PMID 20870566)
- Fulvestrant inhibits the reaction [4-ethylphenol results in increased phosphorylation of MAPK1 protein] (PMID 22230296)
- NF023 inhibits the reaction [4-ethylphenol results in increased phosphorylation of MAPK1 protein] (PMID 22230296)
- Nystatin inhibits the reaction [4-ethylphenol results in increased phosphorylation of MAPK1 protein] (PMID 22230296)
- Pertussis Toxin inhibits the reaction [4-ethylphenol results in increased phosphorylation of MAPK1 protein] (PMID 22230296)
- 4,4,',4'',4'''-(carbonylbis(imino-5,1,3-benzenetriylbis(carbonylimino)))tetrakis(benzene-1,3-disulfonate) inhibits the reaction [4-ethylphenol results in increased phosphorylation of MAPK3 protein] (PMID 22230296)
- 4-ethylphenol analog affects the reaction [Estradiol affects the phosphorylation of MAPK3 protein] (PMID 20870566)
- 4-ethylphenol analog affects the reaction [Estriol affects the phosphorylation of MAPK3 protein] (PMID 20870566)
- 4-ethylphenol analog affects the reaction [Estrone affects the phosphorylation of MAPK3 protein] (PMID 20870566)
- Fulvestrant inhibits the reaction [4-ethylphenol results in increased phosphorylation of MAPK3 protein] (PMID 22230296)
- NF023 inhibits the reaction [4-ethylphenol results in increased phosphorylation of MAPK3 protein] (PMID 22230296)
- Nystatin inhibits the reaction [4-ethylphenol results in increased phosphorylation of MAPK3 protein] (PMID 22230296)
- Pertussis Toxin inhibits the reaction [4-ethylphenol results in increased phosphorylation of MAPK3 protein] (PMID 22230296)
- UGT2B1 protein results in increased glucuronidation of 4-ethylphenol (PMID 8302279)
